PANX2
Organism: Homo sapiens
Identifier: Q96RD6
Protein name: Pannexin-2

Regulation collected from pathway and interaction resources:
- STK38 (Serine/threonine-protein kinase 38) activates PANX2 [SIGNOR, iPTMnet; PMID 22445341]
- E2F4 (Transcription factor E2F4) regulates transcription of PANX2 [HTRIdb; PMID 17531812]
- Phosphorylation at Ser514 by STK38 [SIGNOR; PMID 22445341]

Intercellular roles and location: cell surface, extracellular, gap junction, intracellular, ion channel, plasma membrane, receptor, transmembrane, transporter